Reaction: 1-octadecanoyl-2-tetradecanoyl-sn-glycerol-3-phosphate (MNXM1093544) + CoA (MNXM727276) = tetradecanoyl-CoA (MNXM1104283) + 1-octadecanoyl-sn-glycero-3-phosphate (MNXM734212)
Not balanced or not checked.
Compounds:
- 1-octadecanoyl-2-tetradecanoyl-sn-glycerol-3-phosphate (MNXM1093544; biggM:pa180140)
- CoA (MNXM727276; chebi:57287), C21H32N7O16P3S, charge -4, SMILES CC(C)(COP(=O)([O-])OP(=O)([O-])OC[C@H]1O[C@@H](N2C=NC3=C2N=CN=C3N)[C@H](O)[C@@H]1OP(=O)([O-])[O-])[C@@H](O)C(=O)NCCC(=O)NCCS
- tetradecanoyl-CoA (MNXM1104283; chebi:57385), C35H58N7O17P3S, charge -4, SMILES CCCCCCCCCCCCCC(=O)SCCNC(=O)CCNC(=O)[C@H](O)C(C)(C)COP(=O)([O-])OP(=O)([O-])OC[C@H]1O[C@@H](N2C=NC3=C2N=CN=C3N)[C@H](O)[C@@H]1OP(=O)([O-])[O-]
- 1-octadecanoyl-sn-glycero-3-phosphate (MNXM734212; chebi:74565), C21H41O7P, charge -2, SMILES CCCCCCCCCCCCCCCCCC(=O)OC[C@@H](O)COP(=O)([O-])[O-]

The same reaction in each source database:
- BiGG: Coenzyme A + 1-octadecanoyl-2-tetradecanoyl-sn-glycerol-3-phosphate = 1-octadecanoyl-sn-glycerol 3-phosphate + Tetradecanoyl-CoA (n-C14:0CoA)

Names: 1-Octadecanoyl-sn-glycerol-3-phosphate O-acyltransferase (C14:0) (CoA Substrate)

Source identifiers: BiGG AGPATCOA_STC_MYRS_c
MetaNetX MNXR154502
